Chemoresistance and Metastasis in Breast Cancer Molecular Mechanisms and Novel Clinical Strategies
Chemoresistance and Metastasis in Breast Cancer Molecular Mechanisms and Novel Clinical Strategies. Jun Cao, et al. Front Oncol. 2021;11:658552. PMC8281885, F2

Schematic diagram of the BC signaling pathways. (A) PI3K/Akt/mTOR signaling pathway; (B) NF-κB signaling pathway; (C) JAK/STAT signaling pathway; (D) Wnt/Frizzled/β-catenin signaling pathway; (E) Notch signaling pathway; (F) Hedgehog (Hh) signaling pathway; (G) Hippo signaling pathway; (H) TGF-β signaling pathway.

Automatic matches of the figure's words to Homo sapiens gene names (unchecked): MTOR, JAK2, STAT3, CTNNB1, LRP5, LRP6, SMAD2, SMAD3, SMAD4, SUFU, SMO, GLI1, GLI2, SAV1, MST1, LATS2, LATS1
Automatic matches of the figure's words to Mus musculus gene names (unchecked): Mtor, Eo, Em, Jak2, Stat3, Ctnnb1, Lrp5, Lrp6, Smad2, Smad3, Smad4, Sufu, Smo, Gli1, Gli2, Sav1, Mst1, Lats2, Lats1
